Organism: Homo sapiens

Regulation collected from pathway and interaction resources:
- TAF1 (Transcription initiation factor TFIID subunit 1) acts on [this gene product] [HPRD, PhosphoPoint, Wang; PMID 14580349]
- Signalling regulators without a cited paper, each activates [this gene product]: ERCC2, ERCC3, GTF2H1, GTF2H2, GTF2H3, GTF2H4 [Wang]
- ATF7 (Cyclic AMP-dependent transcription factor ATF-7) induces transcription of [this gene product] [ExTRI, TRRUST, DoRothEA confidence D; PMID 15735663]
- ETS1 (Protein C-ets-1) induces transcription of [this gene product] [PAZAR, TRRUST, DoRothEA confidence A; PMID 18567809]
- hsa-miR-26b-5p targets the mRNA of [this gene product] [miRecords; PMID 20831567]
- Binding partners, no direction known: GTF2A1 [HINT, Wang; PMID 30442764, 33795473]; TAF10 [DIP, HINT, HPRD, Wang; PMID 7729427, 33795473, 33958484, 33961781, 34811519, 35271311, 36201575, 38127763, 9603525, 14580349]; TAF11 [DIP, HINT, HPRD, Wang; PMID 7729427, 30442764, 33795473, 33958484, 33961781, 36201575, 38127763, 14580349]; [this gene product] [DIP, HINT; PMID 8598932, 12237304]; TAF13 [HINT, Wang; PMID 30442764, 33795473, 33958484, 33961781, 36201575, 38127763]; TAF4 [BioGRID, DIP, HINT, HPRD, IntAct, Lit-BM-17, MPPI, SPIKE, Wang; PMID 12237304, 23292512, 10594036, 11564872, 15601843, 30442764, 33795473, 33958484, 33961781, 35271311, 36201575, 38127763, 14580349, 17145710]; TAF4B [HINT, Wang; PMID 15601843, 33961781]; TAF5 [HINT, HPRD, Wang; PMID 33795473, 33961781, 35271311, 14580349, 9045704]; TAF6 [BioGRID, HINT, HPRD, Wang; PMID 9133630, 33795473, 33958484, 33961781, 35271311, 36201575, 38127763, 14580349]; TAF8 [HINT, HPRD; PMID 23292512, 33961781, 14580349]; TAF9 [HINT, HPRD, Wang; PMID 23292512, 30442764, 33795473, 33958484, 33961781, 35271311, 36201575, 36414614, 38127763, 14580349]; TBP [DIP, HINT, HPRD, IntAct, SPIKE, Wang; PMID 7729427, 17158164, 17268553, 19240132, 33961781, 35271311, 8663456, 9603525]

Intercellular roles and location: intracellular

Target: TAF12
Identifier: Q16514
Protein name: Transcription initiation factor TFIID subunit 12